Organism: Homo sapiens
Source: miRTarBase
Content: experimentally tested microRNA to target interactions; genes are those of the organism named

Repressed targets with strong evidence (1):
- CCND1 (cyclin D1): qRT-PCR, Western blot, Luciferase reporter assay; PMID 25556372

Weak evidence from HITS-CLIP, PMID 19536157 (2):
FUT9 ZNF24

Weak evidence from HITS-CLIP, PMID 21572407 (1):
- SDK2 (sidekick cell adhesion molecule 2)

Weak evidence from HITS-CLIP, PMID 23313552 (11):
CAPZA2, EEIG2, KCNK6, LRIF1, MTRFR, MYLK3, NQO2, ORAI2, RABGAP1L, SLC66A1, XPO6

Weak evidence from HITS-CLIP, PMID 23706177 (1):
TAF1D

Weak evidence from HITS-CLIP, PMID 23824327 (7):
STON2, ERGIC2, CHCHD5, UGCG, MAN2A1, HINFP, RSL1D1

Weak evidence from HITS-CLIP, PMID 27418678 (1):
MNT

Weak evidence from HITS-CLIP, PMID 28735896 (1):
- AIRE (autoimmune regulator)

Weak evidence from PAR-CLIP, PMID 20371350 (6):
- CCDC6 (coiled-coil domain containing 6)
- DLC1 (DLC1 Rho GTPase activating protein)
- GNG5 (G protein subunit gamma 5)
- RACGAP1 (Rac GTPase activating protein 1)
- RBM23 (RNA binding motif protein 23)
- ZNF708 (zinc finger protein 708)

Weak evidence from PAR-CLIP, PMID 21572407 (19):
AASDHPPT ATXN1 BLOC1S6 EMB GEMIN2 H2BC5 HIF1A LIN28B MAML3 MYH2 NAXD OCLN RNF217 SRSF11 STOX2 TNFRSF11A TRPC3 ZNF543 ZNF566

Weak evidence from PAR-CLIP, PMID 22012620 (3):
MTHFD2, GSPT1, SNRPD1

Weak evidence from PAR-CLIP, PMID 22100165 (3):
- SESN3 (sestrin 3)
- SAMD8 (sterile alpha motif domain containing 8)
- DDTL (D-dopachrome tautomerase like)

Weak evidence from PAR-CLIP, PMID 23446348 (6):
- AGFG1 (ArfGAP with FG repeats 1)
- AMD1 (adenosylmethionine decarboxylase 1)
- DYNLL2 (dynein light chain LC8-type 2)
- LRRC58 (leucine rich repeat containing 58)
- YWHAQ (tyrosine 3-monooxygenase/tryptophan 5-monooxygenase activation protein theta)
- ZBTB18 (zinc finger and BTB domain containing 18)

Weak evidence from PAR-CLIP, PMID 23592263 (19):
AP1G1, ARID5B, BCL7B, LETMD1, MRPS27, NFIC, PGAM4, PMAIP1, POLQ, PPP2R5E, RBM27, RIMOC1, SGK1, SH2B3, SLC2A14, SOX4, TRAM1, YTHDF1, ZNF101

Weak evidence from PAR-CLIP, PMID 24398324 (1):
KPNA5

Weak evidence from PAR-CLIP, PMID 26701625 (6):
PHF12, HIGD2A, PRSS8, KLHDC10, ZFP91, EEIG1

Weak evidence from PAR-CLIP, PMID 27292025 (3):
- POLR3F (RNA polymerase III subunit F)
- SCARA3 (scavenger receptor class A member 3)
- TSR1 (TSR1 ribosome maturation factor)

microRNA: hsa-miR-576-3p
